Menaquinone biosynthesis in Shewanella amazonensis (strain ATCC BAA-1098 / SB2B)

Class: Quinol/quinone metabolism

Member: 2-succinyl-5-enolpyruvyl-6-hydroxy-3-cyclohexene-1-carboxylate synthase, gene menD (Sama_3460), UniProt A1SBA6, EC 2.2.1.9
  isochorismate + 2-oxoglutarate + H(+) = 5-enolpyruvoyl-6-hydroxy-2-succinyl-cyclohex-3-ene-1-carboxylate + CO2 [RHEA:25593]
  Cofactors: Mg(2+), Mn(2+), thiamine diphosphate
  Evidence for the pathway: by sequence model

Sub-pathway: menaquinol from 1,4-dihydroxy-2-naphthoate
Step 2 of 2: Ubiquinone/menaquinone biosynthesis C-methyltransferase UbiE, gene ubiE (Sama_3202), UniProt A1SAJ8, EC 2.1.1.163, 2.1.1.201
  a 2-demethylmenaquinol + S-adenosyl-L-methionine = a menaquinol + S-adenosyl-L-homocysteine + H(+) [RHEA:42640]
  a 2-methoxy-6-(all-trans-polyprenyl)benzene-1,4-diol + S-adenosyl-L-methionine = a 5-methoxy-2-methyl-3-(all-trans-polyprenyl)benzene-1,4-diol + S-adenosyl-L-homocysteine + H(+) [RHEA:28286]
  Function: Methyltransferase required for the conversion of demethylmenaquinol (DMKH2) to menaquinol (MKH2) and the conversion of 2-polyprenyl-6-methoxy-1,4-benzoquinol (DDMQH2) to 2-polyprenyl-3-methyl-6-methoxy-1,4-benzoquinol (DMQH2).
  Evidence for the pathway: by sequence model
